Curated chemical-gene interactions, Comparative Toxicogenomics Database
Organism: Cricetinae

The compound results in increased expression of mRNA:
- CYP11B2 (PMID 9888551)

Interactions in context:
- Nifedipine inhibits the reaction [the compound results in increased expression of CYP11B2 mRNA] (PMID 9888551)

Compound: Colforsin (MeSH D005576)
